# hsa-miR-4491

Organism: Homo sapiens
Source: DIANA-TarBase

Experimentally supported targets (84):
ZNF217 PPP1R15B CENPF SLC39A9 FHIP2A ZNFX1 UBXN2B POLR1D TMEM97 RO60 IRF2BPL ADD1 ZNF493 RIC1 RDX VPS39 LIX1L UBE2D3 CHM AGFG1 DDI2 SPIN1 UBP1 ZBTB20 UBXN7
PHLPP2 KYAT3 UHMK1 LRRC59 USP34 TLR10 TAF3 SPRED2 AP1S2 CCDC6 PLPP5 NEK7 SLC7A1 DCTN5 TRAM1 SPPL2A RAB8B KAT6A MSI2 CARD8 SIN3B TBCK UBAP2L DPH6 LNPEP
CDK6 TENT4A EPRS1 RAN MINDY3 MRPL2 LIN54 SLC7A6 PRDX3 CORO1C IFFO2 CYP2R1 SLC7A6OS TMCC1 AGL VAMP3 SHTN1 CCDC126 KPNA6 CREBL2 RAB14 SSX2IP CNOT1 KRABD1 STX6
RNF139 MORC2 FARSA SORBS1 LLPH GLCCI1 TRAF7 OTUD5 CSNK1A1
